Regulon: GEMM_RNA_motif regulon
Species: Desulfohalobium retbaense DSM 5692
Database: RegPrecise 3
Biological process: Second messenger response
Effector: Cyclic diguanylate
Regulator family: RF01051
Regulog: GEMM_RNA_motif - Desulfovibrionales
Regulator type: RNA regulatory element
Size: 2 genes in 2 operons
Method: comparative genomics reconstruction; positions are relative to the first gene's start codon

Regulated operons:
Operon Dret_0945
  Element: ACTGACAAAGCCAAA... at -292 (score 62.4)
  Dret_0945: Hypothetical protein
Operon mcp2
  Element: GGACTGACAAAGCCA... at -400 (score 57.8)
  mcp2 (Dret_0342): Methyl-accepting chemotaxis sensory transducer
